Ortholog: acetoin:2,6-dichlorophenolindophenol oxidoreductase subunit alpha
KEGG ortholog K21416
Symbol: acoA
EC: 1.1.1.-

[Functional classification]
KEGG Orthology (KO) > Not Included in Pathway or Brite > Unclassified: metabolism > Enzymes with EC numbers

[Genes in model organisms]
Bacillus subtilis subsp. subtilis 168: acoA
Mycobacterium tuberculosis H37Rv: Rv0843
Pseudomonas aeruginosa PAO1: PA4150

[Cross-references]
COG: COG1071

[References]
Huang M et al. Biochemical and molecular characterization of the Bacillus subtilis acetoin catabolic pathway. J Bacteriol 181:3837-41 (1999) doi:10.1128/JB.181.12.3837-3841.1999
Oppermann FB and Steinbuchel A. Identification and molecular characterization of the aco genes encoding the Pelobacter carbinolicus acetoin dehydrogenase enzyme system. J Bacteriol 176:469-85 (1994) PMID:8110297
Deng WL et al. Acetoin catabolic system of Klebsiella pneumoniae CG43: sequence, expression, and organization of the aco operon. J Bacteriol 176:3527-35 (1994) PMID:8206829
Priefert H et al. Identification and molecular characterization of the Alcaligenes eutrophus H16 aco operon genes involved in acetoin catabolism. J Bacteriol 173:4056-71 (1991) PMID:2061286
